KRT1: innate immunity interactions
Curated in InnateDB. Organism: Homo sapiens.

- ADRB2 interacts with KRT1 (physical association). coimmunoprecipitation, epithelial cell, embryonic kidney cell line, PMID 23798571; affinity chromatography technology, PMID 23798571
- Complex of 103 interactors (physical association). anti bait coimmunoprecipitation, peripheral blood, PMID 22278372
- EED interacts with KRT1 (physical association). anti bait coimmunoprecipitation, epithelial cell, prostate gland, PMID 24457600; affinity chromatography technology, PMID 24457600